1-Methylhistidine (cpd00848) in ModelSEED biochemistry

formula C7H11N3O2, charge 0, mass 169.0; SMILES Cn1cncc1C[C@H]([NH3+])C(=O)[O-]; InChIKey JDHILDINMRGULE-LURJTMIESA-N

Synonyms: (2S)-2-amino-3-(1-methyl-1H-imidazol-5-yl)propanoic acid; 1-methyl-L-histidine zwitterion; 1-methyl-histidine; 3-Methylhistidine; N(pai)-Methyl-L-histidine; N(pi)-Methyl-L-histidine; N(pi)-methyl-L-histidine; N(pros)-methyl-L-histidine

KEGG C01152; MetaCyc CPD-1823; ChEBI 143076; BiGG NPmehis

Formed in:
- H2O + Anserine <=> beta-Alanine + 1-Methylhistidine (rxn02353, EC 3.4.13.20, 3.4.13.5)
Consumed in:
- S-Adenosyl-homocysteine + H+ + 1-Methylhistidine <=> S-Adenosyl-L-methionine + L-Histidine (rxn00860, EC 2.1.1.-)
- ATP + beta-Alanine + 1-Methylhistidine <=> PPi + AMP + H+ + Anserine (rxn02352, EC 6.3.2.11)
- ATP + beta-Alanine + 1-Methylhistidine <=> ADP + Phosphate + H+ + Anserine (rxn39388)